hexaprenyl diphosphate biosynthesis

Organisms with evidence: Campylobacter jejuni, Capnocytophaga gingivalis, Capnocytophaga ochracea, Capnocytophaga sputigena, Desulfovibrio desulfuricans, Desulfovibrio gigas, Desulfovibrio vulgaris, Haemophilus parainfluenzae, Helicobacter pylori, Micrococcus luteus B-P 26, Saccharomyces cerevisiae, Staphylococcus lentus, Staphylococcus sciuri sciuri
Source: MetaCyc

Identifier: HEXPPSYN-PWY
Pathway class: All-trans Polyprenyl Diphosphate Biosynthesis
Part of: superpathway of menaquinol-6 biosynthesis
Linked pathways: (2E,6E)-farnesyl diphosphate -> trans, trans-farnesyl diphosphate biosynthesis -> superpathway of ergosterol biosynthesis I; all-trans-hexaprenyl diphosphate -> ubiquinol-6 biosynthesis (late decarboxylation) -> ubiquinol-6 biosynthesis from 4-aminobenzoate (yeast)
Expected taxonomic range: Eukaryota; Bacteria
References: PMID 7022156, 8674971, 11583838, 9324242

Summary:
In this pathway multiple units of isopentenyl diphosphate (IPP) undergo a series of polymerizations to form a polyisoprenoid chain.

The sequential addition of isoprenyl units to (2E,6E)-farnesyl diphosphate is performed by polyprenyl diphosphate synthase enzymes such as the Escherichia coli enzyme octaprenyl diphosphate synthase.

Additional isoprenoid units are added to a maximal length that is determined by the specific enzyme. Most organisms generate polyprenyl chains of predominantly one length. Once completed, the polyprenyl chain is incorporated into other molecules, such as quinones. The enzyme that attaches the polyprenyl chain to the quinone precursor molecule does not have a preference towards a particular length. Thus, the length of the polyprenyl chain in the mature quinone molecule is determined by the predominant polyprenyl diphosphate synthase enzyme of the organism.

In most organisms there is one type of a predominant quinone, with a specific polyprenyl chain length. However, most organisms also have minor amounts of quinones with a different polyprenyl chain length. Quinones that contain a chain of 6 isoprenyl units are not common in bacteria, although they are quite common in yeast. Among the bacteria whose primary quinone contains a 6-isoprenyl chain are members of the Gram-negative genera Helicobacter pylori [PMID 8674971], Capnocytophaga and Desulfovibrio, as well as some members of the Gram-positive genus Staphylococcus. For a review detailing the polyprenyl chain length distribution in different bacteria, see [PMID 7022156].

In Saccharomyces cerevisiae the initial addition of two isoprenyl units to form (2E,6E)-farnesyl diphosphate is catalyzed by farnesyl diphosphate synthase, encoded by FPP1. An additional unit is added by farnesyltranstransferase (encoded by BTS1), resulting in formation of geranylgeranyl diphosphate. The last enzyme in this pathway is hexaprenyl diphosphate synthase (encoded by COQ1), which adds additional isoprenoid units to a maximal length of 6 units. When yeast COQ1 mutants are complemented with homologs from other organisms, ubiquinone biosynthesis is restored, but the tail lenghth of the quinone depends on the source of the enzyme [PMID 9324242].

Reaction steps:
1. (2E,6E)-farnesyl diphosphate + 3 isopentenyl diphosphate => all-trans-hexaprenyl diphosphate + 3 diphosphate (EC 2.5.1.83; TRANS-PENTAPRENYLTRANSFERASE-RXN)
   enzyme: hexaprenyl diphosphate synthase [Micrococcus luteus], encoded by hexs-a (O66127) + hexs-b (O66129)
   enzyme: hexaprenyl-diphosphate synthase [Campylobacter jejuni], encoded by Cj0541 (Q0PAX5)
   enzyme: hexaprenyl diphosphate synthase [Saccharomyces cerevisiae], encoded by COQ1 (YBR003W); located in mitochondrial inner membrane

Genes (4): hexs-a, hexs-b, Cj0541, COQ1
